A KEGG ortholog group

[Functional classification]
* KEGG Orthology (KO) > Not Included in Pathway or Brite > Unclassified: signaling and cellular processes > Cell growth

The ortholog described above: spoIIIJ-associated protein
KEGG ortholog K06346
Symbol: jag

[Genes in model organisms]
* Bacillus subtilis subsp. subtilis 168: jag
* Mycobacterium tuberculosis H37Rv: Rv3920c
* Synechocystis sp. PCC 6803: slr1472

[Cross-references]
* COG: COG1847
